Model for the role of Mph1 in the maintenance of genome stability
Defects in DNA Lesion Bypass Lead to Spontaneous Chromosomal Rearrangements and Increased Cell Death  . Kristina H. Schmidt, et al. Eukaryot Cell. 2010 Feb;9(2):315-324. PMC2823012, Fig. 6

Model for the role of Mph1 in the maintenance of genome stability. DNA lesions arise spontaneously during DNA replication and are bypassed by an error-free, Mph1-mediated, noncrossover pathway of homologous recombination (HR). Mph1 may unwind the leading strand from its template, suggested to resemble a D loop (), followed by Rad51/52-mediated chicken-foot formation (A) and then resolution by reverse branch migration. A D-loop structure could also form when the leading strand switches template (B), and Mph1 could dissolve this D loop by reverse branch migration. In the absence of Mph1, lesions are bypassed by error-prone, Rev3-mediated TLS or they are channeled by Srs2 into alternative bypass pathways that can result in GCRs. If TLS is disrupted in the mph1Δ mutant, point mutations from TLS are avoided, but GCRs arise as a consequence of aberrant repair, most likely nonallelic HR. In the absence of both Mph1 and Srs2, cells accumulate at G2/M and lose viability due to Rad51-mediated accumulation of dHJs and Mec3-mediated checkpoint activation. In the absence of the checkpoint, cells continue through the cell cycle in the presence of DNA lesions. The dotted line emerging from Srs2 indicates that Srs2 tightly regulates the levels of dHJ formation at paused replication forks by inhibiting Rad51-mediated strand invasion.

Automatic matches of the figure's words to Homo sapiens gene names (unchecked): TTK, FUS, CCL28
